Caption: Activation of NF-κB via the canonical pathway and putative sites for redox-regulation. TAK1, activated by IL-1R, TNFR, or TLR signaling, phosphorylates IKKβ in the IKK complex (see ). IKKβ phosphorylates IκB at serines (Ser) 32 and 36 leading to the ubiquitination and degradation of IκB. Deliberated p65/p50 becomes phosphorylated by protein kinase A, catalytic subunit (PKAc) at Ser276 in p65, and is translocated into the nucleus. There it binds together with the coactivators CBP and p300 to the NF-κB responsive element in the promoters of target genes. For binding to DNA, cysteine 62 in p50, which can be oxidized to a sulfenic acid forming a mixed disulfide with GSH in the cytosol, has to be reduced in the nucleus by the Trx/TrxR or Grx system or by the base excision repair enzyme apurinic/apyrimidinic endonuclease/redox factor-1 (APE1/Ref-1).
Paper: Basic Principles and Emerging Concepts in the Redox Control of Transcription Factors. Regina Brigelius-Flohé, et al. Antioxid Redox Signal. 2011 Oct 15;15(8):2335-2381. PMC3166203, F11
Pathway figure: Activation of NFKB via the canonical pathway and putative sites for redox-regulation
